Reaction: Progesterone-receptor + Chromatin <-> Receptor-ligand complex (SABIO-RK)

Gallus gallus: enzyme, PGR (P07812). Source: Nuclear matrix localization and specific matrix DNA binding by receptor binding factor 1 of the avian oviduct progesterone receptor (PMID 1892850).
  Chromatin + Progesterone-receptor => Receptor-ligand complex; tissue oviduct